bafilomycin A1
organism not stated, Comparative Toxicogenomics Database, MeSH C040929

Effects on cell and tissue processes:
- bafilomycin A1 affects negative regulation of autophagy (PMID 24321340, 24534837)
